IMP biosynthesis via de novo pathway in Chlorobium phaeovibrioides (strain DSM 265 / 1930) (Prosthecochloris vibrioformis (strain DSM 265))

Class: Purine metabolism

Sub-pathway: 5-amino-1-(5-phospho-D-ribosyl)imidazole-4-carboxamide from 5-amino-1-(5-phospho-D-ribosyl)imidazole-4-carboxylate
Step 1 of 2: Phosphoribosylaminoimidazole-succinocarboxamide synthase, gene purC (Cvib_0763), UniProt A4SE69, EC 6.3.2.6
  5-amino-1-(5-phospho-D-ribosyl)imidazole-4-carboxylate + L-aspartate + ATP = (2S)-2-[5-amino-1-(5-phospho-beta-D-ribosyl)imidazole-4-carboxamido]succinate + ADP + phosphate + 2 H(+) [RHEA:22628]
  Evidence for the pathway: by sequence model

Sub-pathway: 5-formamido-1-(5-phospho-D-ribosyl)imidazole-4-carboxamide from 5-amino-1-(5-phospho-D-ribosyl)imidazole-4-carboxamide (10-formyl THF route)
Step 1 of 1: Bifunctional purine biosynthesis protein PurH, gene purH (Cvib_0483), UniProt A4SDE6, EC 2.1.2.3, 3.5.4.10
  (6R)-10-formyltetrahydrofolate + 5-amino-1-(5-phospho-beta-D-ribosyl)imidazole-4-carboxamide = 5-formamido-1-(5-phospho-D-ribosyl)imidazole-4-carboxamide + (6S)-5,6,7,8-tetrahydrofolate [RHEA:22192]
  IMP + H2O = 5-formamido-1-(5-phospho-D-ribosyl)imidazole-4-carboxamide [RHEA:18445]
  Evidence for the pathway: by sequence model

Sub-pathway: IMP from 5-formamido-1-(5-phospho-D-ribosyl)imidazole-4-carboxamide
Step 1 of 1: Bifunctional purine biosynthesis protein PurH, gene purH (Cvib_0483), UniProt A4SDE6, EC 2.1.2.3, 3.5.4.10
  (6R)-10-formyltetrahydrofolate + 5-amino-1-(5-phospho-beta-D-ribosyl)imidazole-4-carboxamide = 5-formamido-1-(5-phospho-D-ribosyl)imidazole-4-carboxamide + (6S)-5,6,7,8-tetrahydrofolate [RHEA:22192]
  IMP + H2O = 5-formamido-1-(5-phospho-D-ribosyl)imidazole-4-carboxamide [RHEA:18445]
  Evidence for the pathway: by sequence model
